Ortholog: methylamine---corrinoid protein Co-methyltransferase
KEGG ortholog K16176
Symbol: mtmB
EC: 2.1.1.248

## Reactions catalysed
Methylamine + Coenzyme M <=> Ammonia + 2-(Methylthio)ethanesulfonate (R09998)
Methylamine + Co(I) corrinoid protein <=> Ammonia + Methyl-Co(III) corrinoid protein (R10014)

## Pathways
Methane metabolism (map00680)
Metabolic pathways (map01100)
Microbial metabolism in diverse environments (map01120)
Carbon metabolism (map01200)

## Modules
Methanogenesis, methylamine/dimethylamine/trimethylamine => methane (M00563)
